Antiviral effect of antineoplastic agents inhibiting mTOR/PI3K signaling pathway in SARS-CoV-2 infection in cancer patients
Cancer therapy with decreased SARS-CoV-2 infection rates in cancer patients. Takuma Hayashi, et al. Br J Cancer. 2022 Mar 9;126(4):521-522. PMC8717053, F1

Activation of the mTOR/PI3K signaling pathway in the host cell contributes to the viral life cycle from gene transcription to mRNA translation into proteins and subsequent assembly/budding of SARS-CoV-2. Additionally, mTOR/PI3K signaling pathway promotes replication and proliferation of cancer cells. Therefore, antineoplastic agents that inhibit the mTOR/PI3K pathway does not only suppress the growth of cancer cells but also inhibit the replication of SARS-CoV-2. AKT protein kinase B-alpha, mTOR mammalian target of rapamycin, PI3K phosphoinositide 3-kinase, RTK receptor tyrosine kinase, SARS-CoV-2 severe acute respiratory syndrome coronavirus 2.

Candidate Homo sapiens genes, from OCR of the figure and alias matching: MTOR, ACE2, PTEN
